phytocassanes biosynthesis, shared reactions

Source: MetaCyc pathway diagram

Processes:
1. ent-cassa-12,15-diene + O2 + a reduced [NADPH-hemoprotein reductase] => an oxidized [NADPH-hemoprotein reductase] + ent-cassa-12,15-dien-2β-ol + H2O
2. a reduced [NADPH-hemoprotein reductase] + O2 + ent-cassa-12,15-dien-2β-ol => ent-cassa-12,15-dien-2-one + an oxidized [NADPH-hemoprotein reductase] + 2 H2O
3. O2 + a reduced [NADPH-hemoprotein reductase] + ent-cassa-12,15-dien-2-one => an oxidized [NADPH-hemoprotein reductase] + H2O + ent-3β-hydroxycassa-12,15-dien-2-one
4. ent-cassa-12,15-dien-2β-ol + a reduced [NADPH-hemoprotein reductase] + O2 => H2O + ent-cassa-12,15-dien-2β,3β-diol + an oxidized [NADPH-hemoprotein reductase]
5. O2 + ent-cassa-12,15-dien-2β,3β-diol + a reduced [NADPH-hemoprotein reductase] => ent-3β-hydroxycassa-12,15-dien-2-one + 2 H2O + an oxidized [NADPH-hemoprotein reductase]
6. ent-3β-hydroxycassa-12,15-dien-2-one + O2 + NADPH + H+ => ent-cassa-12,15-diene-2β,3β-diol-11-one + H2O + NADP+
7. O2 + ent-cassa-12,15-diene + H+ + NADPH => ent-cassa-12,15-dien-3β-ol + H2O + NADP+
   catalysed by: diterpene olefin hydroxylase (needs or is activated by (-)-methyl jasmonate)
8. ent-cassa-12,15-dien-3β-ol => ent-3β-hydroxy-cassa-12,15-diene-11-one
9. ent-cassa-12,15-diene + H+ + NADPH + O2 => H2O + NADP+ + ent-11β-hydroxy-ent-cassa-12,15-diene
   catalysed by: cytochrome P450 dependent ent-sandaracopimardiene 7β-hydroxylase (needs or is activated by (-)-methyl jasmonate); ent-cassadiene 11α-hydroxylase (needs or is activated by (-)-methyl jasmonate)
10. ent-11β-hydroxy-ent-cassa-12,15-diene => ent-3β-hydroxy-cassa-12,15-diene-11-one
11. a reduced [NADPH-hemoprotein reductase] + O2 + ent-3β-hydroxy-cassa-12,15-diene-11-one => H2O + ent-cassa-12,15-diene-2β,3β-diol-11-one + an oxidized [NADPH-hemoprotein reductase]
   catalysed by: ent-cassadiene hydroxylase

Identifier: PWY-7484
